MNXR163865: Nalpha-acyl-L-glutamine amidohydrolase (carboxylate-forming)

Reaction: L-glutamine + Carboxylate = an N(2)-acyl-L-glutamine + H2O
Not balanced or not checked.
Compounds:
- L-glutamine (MNXM37; chebi:58359), C5H10N2O3, charge 0, SMILES NC(=O)CC[C@H]([NH3+])C(=O)[O-]
- Carboxylate (MNXM739615; keggC:C00060), CO2*, charge -1, SMILES [*]C(=O)[O-]
- an N(2)-acyl-L-glutamine (MNXM8913; chebi:87584), C6H8N2O4*, charge -1, SMILES [*]C(=O)N[C@@H](CCC(N)=O)C(=O)[O-]
- H2O (WATER; mnx:WATER), H2O, charge 0, SMILES [H]O[H]
EC numbers: 3.5.1.133 (N(alpha)-acyl-L-glutamine aminoacylase)

The same reaction in each source database:
- KEGG R12478 (Nalpha-acyl-L-glutamine amidohydrolase (carboxylate-forming)): N-Acyl-L-glutamine + H2O <=> L-Glutamine + Carboxylate
